Ortholog: tocopherol O-methyltransferase
KEGG ortholog K05928
EC: 2.1.1.95

Reactions catalysed:
S-Adenosyl-L-methionine + gamma-Tocopherol <=> S-Adenosyl-L-homocysteine + alpha-Tocopherol (R07236)
delta-Tocopherol + S-Adenosyl-L-methionine <=> beta-Tocopherol + S-Adenosyl-L-homocysteine (R07504)
S-Adenosyl-L-methionine + gamma-Tocotrienol <=> S-Adenosyl-L-homocysteine + alpha-Tocotrienol (R10491)
S-Adenosyl-L-methionine + delta-Tocotrienol <=> S-Adenosyl-L-homocysteine + beta-Tocotrienol (R10492)

Pathways:
Ubiquinone and other terpenoid-quinone biosynthesis (map00130)
Metabolic pathways (map01100)
Biosynthesis of secondary metabolites (map01110)
Biosynthesis of cofactors (map01240)

Modules:
Tocopherol/tocotorienol biosynthesis, homogentisate + phytyl/geranylgeranyl-PP => tocopherol/tocotorienol (M00112)

Functional classification:
Enzymes > 2. Transferases > 2.1  Transferring one-carbon groups > 2.1.1  Methyltransferases > 2.1.1.95  tocopherol C-methyltransferase

Genes in model organisms:
Arabidopsis thaliana (thale cress): G-TMT
Oryza sativa japonica (Japanese rice): G-TMT
Synechocystis sp. PCC 6803: erg6

Cross-references:
COG: COG0500
GO: 0050342

References:
Shintani D and DellaPenna D. Elevating the vitamin E content of plants through metabolic engineering. Science 282:2098-100 (1998) PMID:9851934
